A KEGG ortholog group

Diseases:
  Mitochondrial progressive myopathy with congenital cataract and developmental delay (H02684)

Functional classification:
  KEGG Orthology (KO) > Brite Hierarchies > Protein families: genetic information processing > Mitochondrial biogenesis
  Enzymes > 1. Oxidoreductases > 1.8  Acting on a sulfur group of donors > 1.8.3  With oxygen as acceptor > 1.8.3.2  thiol oxidase
  Mitochondrial biogenesis > Mitochondrial protein import machinery > Inter membrane space > Mitochondrial intermembrane space assembly (MIA) complex

The ortholog described above: mitochondrial FAD-linked sulfhydryl oxidase
KEGG ortholog K17783
Symbol: ERV1, GFER, ALR
EC: 1.8.3.2

Genes in model organisms:
  Homo sapiens (human): GFER
  Mus musculus (house mouse): Gfer
  Drosophila melanogaster (fruit fly): Alr
  Caenorhabditis elegans (nematode): F56C11.3
  Saccharomyces cerevisiae (budding yeast): ERV1
  Arabidopsis thaliana (thale cress): Erv1
  Rattus norvegicus (rat): Gfer
  Danio rerio (zebrafish): gfer
  Schizosaccharomyces pombe (fission yeast): erv1
  Oryza sativa japonica (Japanese rice): 9270137

Cross-references:
  COG: COG5054
  GO: 0016971

References:
  Sztolsztener ME et al. Disulfide bond formation: sulfhydryl oxidase ALR controls mitochondrial biogenesis of human MIA40. Traffic 14:309-20 (2013) doi:10.1111/tra.12030
